Protein: ECPAS (Ecm29 proteasome adaptor and scaffold)
Species: Homo sapiens
Database: PhosphoSitePlus regulatory sites
Protein type: Vesicle
UniProt: Q5VYK3

Modified sites with a known effect (2):
- S1414 phosphorylation: SGLTDRNsVIQKSCA | function: molecular association, regulation | protein binding: DYNC1I1 (induced) | note: increased retrograde transport of proteasomes in growing axons | PMID 26609957
- S1666 phosphorylation: IPLIKKNsLESSGVR | function: molecular association, regulation | protein binding: DYNC1I1 (induced) | note: increased retrograde transport of proteasomes in growing axons | PMID 26609957
